Organism: Coxiella burnetii (strain Dugway 5J108-111)

Sub-pathway: 3-deoxy-D-manno-octulosonate from D-ribulose 5-phosphate
Step 2 of 3: 2-dehydro-3-deoxyphosphooctonate aldolase, gene kdsA (CBUD_0326), UniProt A9KDH6, EC 2.5.1.55
  D-arabinose 5-phosphate + phosphoenolpyruvate + H2O = 3-deoxy-alpha-D-manno-2-octulosonate-8-phosphate + phosphate [RHEA:14053]
  Location: Cytoplasm
  Evidence for the pathway: by sequence model

Pathway: 3-deoxy-D-manno-octulosonate biosynthesis (carbohydrate biosynthesis) in Coxiella burnetii (strain Dugway 5J108-111).
